EC 1.14.18.2: CMP-N-acetylneuraminate monooxygenase (BRENDA) (part 2 of 2)
Reaction: CMP-N-acetylneuraminate + 2 ferrocytochrome b5 + O2 + 2 H+ = CMP-N-glycoloylneuraminate + 2 ferricytochrome b5 + H2O

Ikeda, K.; Yamamoto, A.; Nanjo, A.; Inuinaka, C.; Takama, Y.; Ueno, T.; Fukuzawa, M.; Nakano, K.; Matsunari, H.; Nagashima, H.; Miyagawa, S. A cloning of cytidine monophospho-N-acetylneuraminic acid hydroxylase from porcine endothelial cells (2012), Transplant. Proc., 44, 1136-1138.
Organisms: Sus scrofa
Source tissue: endothelial cell; MYP-30 cell
Names used: CMAH; cytidine monophospho-N-acetylneuraminic acid hydroxylase

Takahashi, T.; Kawagishi, S.; Funahashi, H.; Hayashi, N.; Suzuki, T. Production and purification of secretory simian cytidine monophosphate-N-acetylneuraminic acid hydroxylase using baculovirus-protein expression system (2015), Biol. Pharm. Bull., 38, 1220-1226 .
Organisms: Chlorocebus aethiops, no activity in Homo sapiens
Natural substrates and products: CMP-N-acetylneuraminate + 2 ferrocytochrome b5 + O2 + 2 H+ -> CMP-N-glycoloylneuraminate + 2 ferricytochrome b5 + H2O [Chlorocebus aethiops]
Cofactors: cytochrome b5 [Chlorocebus aethiops]
Function: sequence-based, three-dimensional enzyme structure modeling, overview [Chlorocebus aethiops]; physiological function (the enzyme is essential for N-glycolylneuraminic acid (Neu5Gc) synthesis) [Chlorocebus aethiops]
Source tissue: COS-7 cell [Chlorocebus aethiops]
Post-translational modification: glycoprotein (the secreted recombinant His-tagged enzyme contains N-glycans) [Chlorocebus aethiops]
Subunits: x + 65000, secreted recombinant His-tagged enzyme, SDS-PAGE [Chlorocebus aethiops]
pH optimum: 7.9 (assay at) [Chlorocebus aethiops]
Temperature optimum: 37 °C (assay at) [Chlorocebus aethiops]
Cloning: functional recombinant expression of secretory His-tagged enzyme, containing an N-terminal secretion signal peptide, in Spodoptera frugiperda Sf9 cells using the baculovirus infection method, large scale enzyme production [Chlorocebus aethiops]
Purification: recombinant secretory His-tagged enzyme from Spodoptera frugiperda Sf9 cell culture supernatant by affinity chromatography and ultrafiltration [Chlorocebus aethiops]
Application: synthesis (enzyme CMAH can be used for large-scale production of N-glycolylneuraminic acid) [Chlorocebus aethiops]
Names used: CMAH [Chlorocebus aethiops]; CMP Neu5Ac hydroxylase [Chlorocebus aethiops]; cytidine monophosphate-N-acetylneuraminic acid hydroxylase [Chlorocebus aethiops]

Gao, H.; Zhao, C.; Xiang, X.; Li, Y.; Zhao, Y.; Li, Z.; Pan, D.; Dai, Y.; Hara, H.; Cooper, D.K.; Cai, Z.; Mou, L. Production of alpha1,3-galactosyltransferase and cytidine monophosphate-N-acetylneuraminic acid hydroxylase gene double-deficient pigs by CRISPR/Cas9 and handmade cloning (2017), J. Reprod. Dev., 63, 17-26 .
Organisms: Sus scrofa
Protein: Chinese domestic miniature Wuzhishan pigs
Natural substrates and products: CMP-N-acetylneuraminate + 2 ferrocytochrome b5 + O2 + 2 H+ -> CMP-N-glycoloylneuraminate + 2 ferricytochrome b5 + H2O
Cofactors: cytochrome b5
Function: evolution (detailed phylogenetic analysis, overview); physiological function (enzyme CMP-N-acetylneuraminic acid hydroxylase (CMAH) is responsible for the synthesis of N-glycolylneuraminic acid (Neu5Gc), a sialic acid present on the cell surface proteins of most deuterostomes. CMAH is the only enzyme capable of synthetizing Neu5Gc)
Localisation: cell surface
Variants: production of alpha1,3-galactosyltransferase and cytidine monophosphate-N-acetylneuraminic acid hydroxylase gene double-deficient pigs by CRISPR/Cas9 and cloning in porcine fetal fibroblast cells. Generation of bi-allelic GGTA1 and CMAH double-knockout cells, GGTA1/CMAH double-knockout (DKO) cells are cloned to produce piglets. Compared to cells from GGTA1-knockout pigs, human antibody binding and antibody-mediated complement-dependent cytotoxicity are significantly reduced in cells from GGTA1/CMAH DKO pigs, demonstrating that the pigs might exhibit reduced humoral rejection in xenotransplantation
Cloning: generation of bi-allelic GGTA1 and CMAH double-knockout cells
Names used: CMAH; cytidine monophosphate-N-acetylneuraminic acid hydroxylase

Gandolfi, B.; Grahn, R.A.; Gustafson, N.A.; Proverbio, D.; Spada, E.; Adhikari, B.; Cheng, J.; Andrews, G.; Lyons, L.A.; Helps, C.R. A novel variant in CMAH is associated with blood type AB in Ragdoll cats (2016), PLoS ONE, 11, e0154973 .
Organisms: Felis catus
Natural substrates and products: CMP-N-acetylneuraminate + 2 ferrocytochrome b5 + O2 + 2 H+ -> CMP-N-glycoloylneuraminate + 2 ferricytochrome b5 + H2O
Cofactors: cytochrome b5
Function: evolution (CMAH phylogenetic analysis, genotyping and genotype-phenotype correlation analysis of gene CMAH and blood typa A, B, or AB in cat breeds, overview); malfunction (by inactivating enzyme CMAH, the NeuAc precursor accumulates and NeuGc is absent on the erythrocyte cell surface, thus reducing parasite infection in humans and promoting a positive selection during evolution, which results in the enrichment of resistant blood type antigens); physiological function (cytidine monophospho-N-acetylneuraminic acid hydroxylase (CMAH) is associated with the production of the sialic acids present on cat erythrocytes. CMAH converts N-acetylneuraminic acid (NeuAc) to N-glycolylneuraminic acid (NeuGc) by substituting one of the hydrogen atoms in the methyl moiety with a carboxyl group. A genetic variant of enzyme CMAH is associated with blood type AB in Ragdoll cats)
Source tissue: erythrocyte
Cloning: DNA and amino acid sequence determination and analysis, sequence comparisons, phylogenetic analysis, genotyping and genotype-phenotype correlation analysis, genetic variant c.364C>T is highly associated with blood type AB in Ragdoll cats and, to a lesser degree, with type AB in random bred cats, it is associated with the expression of both antigens (N-glycolylneuraminic acid and N-acetylneuraminic acid) on the red blood cell membrane
Names used: CMAH; CMP-N-acetylneuraminic acid hydroxylase

Omi, T.; Nakazawa, S.; Udagawa, C.; Tada, N.; Ochiai, K.; Chong, Y.H.; Kato, Y.; Mitsui, H.; Gin, A.; Oda, H.; Azakami, D.; Tamura, K.; Sako, T.; Inagaki, T.; Sakamoto, A.; Tsutsui, T.; Bonkobara, M.; Tsuchida, S.; Ikemoto, S. Molecular characterization of the cytidine monophosphate-N-acetylneuraminic acid hydroxylase (CMAH) gene associated with the feline AB blood group system (2016), PLoS ONE, 11, e0165000 .
Organisms: Felis catus
Protein: CMAH (A6Y8N2)
Natural substrates and products: CMP-N-acetylneuraminate + 2 ferrocytochrome b5 + O2 + 2 H+ -> CMP-N-glycoloylneuraminate + 2 ferricytochrome b5 + H2O
Cofactors: cytochrome b5
Function: evolution (gene CMAH, genotyping, genetic structure, and phylogenetic analysis. Haplotype inference, which is focused on non-synonymous single-nucleotide polymorphisms reveals that eight haplotypes carry one to four mutations in CMAH, and all cats with type B (n = 34) and AB (n = 2) blood carry two alleles derived from the mutated CMAH gene); physiological function (the cytidine monophosphate-N-acetylneuraminic acid hydroxylase (CMAH) gene is associated with the feline AB blood group system, type A and type B antigens are Neu5Gc and Neu5Ac, respectively. Distribution of AB blood group antigens, CMAH gene structure, mutation, diplotypes, and haplotypes of the cat CMAH genes, overview. The feline AB blood group system consists of A and B antigens and contains blood group type A (type A), blood group type B (type B), and the rare blood group type AB (type AB). Type A erythrocytes express N-glycolylneuraminic acid (Neu5Gc) and type B erythrocytes express N-acetylneuraminic acid (Neu5Ac). The enzyme cytidinemonophosphate-N-acetylneuraminic acid hydroxylase synthesizes Neu5Ac to Neu5Gc. type AB erythrocytes have less Neu5Ac than type A erythrocytes and less Neu5Gc than type B erythrocytes)
Localisation: cell membrane; cell surface
Source tissue: erythrocyte
Variants: D535N (naturally occuring mutation, genotyping, overview); E109D (naturally occuring mutation, genotyping, overview); G60V (naturally occuring mutation, genotyping, overview); I63V (naturally occuring mutation, genotyping, overview); P122S (naturally occuring mutation, genotyping, overview); R47C (naturally occuring mutation, genotyping, overview); V48M (naturally occuring mutation, genotyping, overview); Y90N (naturally occuring mutation, genotyping, overview)
Cloning: gene CMAH, genotyping, genetic structure, and phylogenetic analysis. Haplotype inference, which is focused on non-synonymous single-nucleotide polymorphisms reveals that eight haplotypes carry one to four mutations in CMAH, and all cats with type B (n = 34) and AB (n = 2) blood carry two alleles derived from the mutated CMAH gene

Sakai, R.; Esaki, Y.; Hasuwa, H.; Ikawa, M.; Lo, P.; Matsuura, R.; Nakahata, K.; Zenitani, M.; Asada, M.; Maeda, A.; Eguchi, H.; Okuyama, H.; Miyagawa, S. Knockout of cytidine monophospho-N-acetylneuraminic acid (CMP-NeuAc) hydroxylase from porcine endothelial cells by a CRISPR system (2016), Transplant. Proc., 48, 1320-1322 .
Organisms: Sus scrofa
Protein: O19074
Source tissue: endothelial cell
Variants: knockout of the expression of Hanganutziu-Deicher (H-D) antigens through the use of a CRISPR (clustered regulatory interspaced short palindromic repeat)/Cas9 system for pig cytidine monophospho-N-acetylneuraminic acid hydroxylase (CMAH). Pig endothelial cells (PECs) from an alpha-Gal knockout pig are used to examine the changes in the expression of the H-D antigen by the knockout of the CMAH genome by the pX330-gS01. Method, overview
Cloning: gene CMAH, recombinant expression in HEK-293T cells
Names used: CMAH; CMP-NeuAc hydroxylase; cytidine monophospho-N-acetylneuraminic acid hydroxylase